Skap1: innate immunity interactions
Curated in InnateDB. Organism: Mus musculus.

Sirpa interacts with Skap1 (physical association). coimmunoprecipitation, macrophage, bone marrow, PMID 10469599